Diagram: BPI fold-containing group A member 1 (Bpifa1) regulation of noncanonical Toll-like receptor 4 (TLR4) and interferon (IFN) signaling
PMC6397348

Automatic matches of the figure's words to Homo sapiens gene names (unchecked): BPIFA1, MICE, TLR4, IFNG, IL12RB1, JAK2, MYD88, STAT2, STAT1, IRF9, IRF3, IRF7, IRF5, STAT4, CXCL10
